Automatic matches of the figure's words to Homo sapiens gene names (unchecked): SMURF1, SMURF2, WWP1, SMAD3, SMAD2, SMAD4, SMAD7, USP11, USP15
Automatic matches of the figure's words to Mus musculus gene names (unchecked): Smurf1, Smurf2, Wwp1, Smad3, Smad2, Smad4, Smad7, Usp11, Usp15

Caption: Schematic overview of the regulation of TGFβ pathway by ubiquitin ligases and DUBs. (A) factors that turn off the TGFβ pathway. AIP4/Itch brings SMAD7 to TGFβRI and prevents the activation of SMAD2. SMAD7 recruits E3 ligases SMURF1, SMURF2, Tuil1/WWP1, and NEDD4-2 to ubiquitinate and degrade the receptor complex. On the contrary, USP26 stabilizes SMAD7 via deubiquitination. As for SMADs, SMURF2, and NEDD4-2 target SMAD2 for degradation whereas SMAD3 is targeted by E3 ligases CHIP and ROC1-SCFFbw1a. SMAD4 is regulated by E3 ligases SMURF1, SMURF2, Tuil1/WWP1, and NEDD4-2 through forming a complex with SMAD7, SMAD6 or activated SMAD2. The R-SMAD/SMAD4 complex can be dissociated by SMURF2 monoubiquitinates SMAD3 or Ectodermin/Tif1γ monoubiquitinates SMAD4. Once the R-SMAD/SMAD4 complex enters the nucleus, the DNA-binding proteins SnoN and TGIF direct NEDD4-2 and Tiul/WWP1 to degrade SMAD2 and inhibit the signaling. (B) factors that turn on the TGFβ pathway. At the receptor level, USP4, USP11, and USP15 stabilize the receptor complex. E3s Arkadia, AIP4/Itch and RNF12 induce SMAD7 degradation. OTUB1 maintains the stability of SMAD2/3 and also promotes the R-SMAD/SMAD4 complex formation by preventing ubiquitination on R-SMAD. In the nucleus, transcriptional repressor SnoN can be degraded induced by E3s Arkadia, SMURF2 and CDH1-APC. Monoubiquitination of R-SMADs prevents the R-SMAD/SMAD4 complex binding with the DNA, while USP15 reverses the modification and promotes TGFβ-dependent transcription.
Paper: Ubiquitination of Nonhistone Proteins in Cancer Development and Treatment. Xiuzhen Zhang, et al. Front Oncol. 2020;10:621294. PMC7905169, F4
Pathway figure: The regulation of TGFB pathway by ubiquitin ligases and DUBs
